# flaviolin linalyltransferase
EC 2.5.1.123
Class: Transferases > Transferring alkyl or aryl groups, other than methyl groups > Transferring alkyl or aryl groups, other than methyl groups (only sub-subclass identified to date)
Systematic name: geranyl-diphosphate:flaviolin 3-linalyltransferase
Also called: Fnq26

[Reaction]
geranyl diphosphate + flaviolin = 3-linalylflaviolin + diphosphate

[Reactions in KEGG]
Geranyl diphosphate + Flaviolin <=> 3-Linalylflaviolin + Diphosphate (R10969)

[Substrates]
geranyl diphosphate; flaviolin

[Products]
3-linalylflaviolin; diphosphate

[Comment]
Does not require Mg2+ or any other metal ions. Isolated from the bacterium Streptomyces cinnamonensis. In vitro the enzyme also forms traces of 3-geranylflaviolin.

[Orthologs]
flaviolin linalyltransferase (fnq26, K21340)

[History]
EC 2.5.1.123 created 2014

[References]
Haagen Y et al. A soluble, magnesium-independent prenyltransferase catalyzes reverse and regular C-prenylations and O-prenylations of aromatic substrates. FEBS Lett 581:2889-93 (2007) PMID:17543953
